Pleoconial Myopathies
Organism: Homo sapiens
Source: DisGeNet, disease

Members (7):
CAMKMT, IL1A, IL1B, IL6, RRM2B, TNF, VDAC1